Organism: Homo sapiens
Source: CancerGeneCensus, flag

Members (115):
ALK, APC, APOBEC3B, AR, ASPM, ATM, ATR, AXIN2, BAP1, BARD1, BLM, BMPR1A, BRCA1, BRCA2, BRIP1, BUB1B, CDC73, CDH1, CDH10, CDK4, CDKN1B, CDKN2A, CHEK2, CTNNA1, CXCR4, CYLD, DDB2, DICER1, EGFR, ERBB4, ERCC2, ERCC3, ERCC4, ERCC5, EXT1, EXT2, FADD, FANCA, FANCC, FANCD2, FANCE, FANCF, FANCG, FAT1, FEN1, FH, FLCN, GPC3, HGF, HNF1A
HRAS, KDR, KIT, LMO1, LZTR1, MAX, MEN1, MLH1, MPL, MSH2, MSH6, MUC6, MUTYH, NBN, NF1, NF2, NTHL1, PALB2, PDGFRA, PHOX2B, PMS1, PMS2, POLD1, POLE, POLQ, PRF1, PRKAR1A, PTCH1, PTEN, PTPN13, RAD50, RAD51C, RAD51D, RB1, RECQL4, RET, RFWD3, SBDS, SDHA, SDHAF2, SDHB, SDHC, SDHD, SETBP1, SMAD4, SMARCB1, SMARCE1, SPOP, STAT3, STK11
SUFU, TERT, TGFBR2, TMEM127, TP53, TP63, TSC1, TSC2, USP9X, VHL, WAS, WRN, WT1, XPA, XPC

Category: germline